Organism: Homo sapiens
Modification: polyubiquitination

Substrates and sites (the sources may list a subunit or partner of the modifying enzyme):
- CTNNB1: Lys666 [SIGNOR; PMID 20181957]; Lys671 [SIGNOR; PMID 20181957]

Enzyme: SIAH1
Protein name: E3 ubiquitin-protein ligase SIAH1